# N-acetylhexosamine 1-dehydrogenase
EC 1.1.1.240
Class: Oxidoreductases > Acting on the CH-OH group of donors > With NAD+ or NADP+ as acceptor
Systematic name: N-acetyl-D-hexosamine:NAD+ 1-oxidoreductase
Also called: N-acetylhexosamine dehydrogenase; N-acetyl-D-hexosamine dehydrogenase

Reaction
N-acetyl-alpha-D-glucosamine + NAD+ = N-acetyl-D-glucosaminate + NADH + H+

Reactions in KEGG
N-Acetyl-alpha-D-glucosamine + NAD+ + H2O <=> N-Acetyl-D-glucosaminate + NADH + H+ (R01202)

Substrates
N-acetyl-alpha-D-glucosamine; NAD+

Products
N-acetyl-D-glucosaminate; NADH; H+

Comment
Also acts on N-acetylgalactosamine and, more slowly, on N-acetylmannosamine. Anomeric specificity was tested with N-acetyl-D-glucosamine, and it was shown that the enzyme is specific for the alpha anomer.

History
EC 1.1.1.240 created 1992

References
Horiuchi et al. Purification and characterization of N-acetyl-D-hexosamine dehydrogenase from Pseudomonas sp no 53. Agric Biol Chem 53:1919-1925 (1989)
